Organism: Nocardia farcinica (strain IFM 10152)

Sub-pathway: D-glyceraldehyde 3-phosphate and acetaldehyde from 2-deoxy-alpha-D-ribose 1-phosphate
Step 2 of 2: Deoxyribose-phosphate aldolase, gene deoC (NFA_52030), UniProt Q5YP36, EC 4.1.2.4
  2-deoxy-D-ribose 5-phosphate = D-glyceraldehyde 3-phosphate + acetaldehyde [RHEA:12821]
  Location: Cytoplasm
  Evidence for the pathway: by sequence model

Pathway: 2-deoxy-D-ribose 1-phosphate degradation (carbohydrate degradation) in Nocardia farcinica (strain IFM 10152).
